Reaction: O2 + Creosol <-> H2O2 + 4-Hydroxy-3-methoxy-benzaldehyde (SABIO-RK)

Penicillium simplicissimum: vanillyl-alcohol oxidase (EC 1.1.3.38), VAOA (P56216). Source: Laboratory-evolved vanillyl-alcohol oxidase produces natural vanillin (PMID 15169773).
  - O2 + Creosol => 4-Hydroxy-3-methoxy-benzaldehyde + H2O2; recombinant; pH 7.5, 25 °C; kcat 0.02 s^-1, Km(Creosol) 2e-05 M, concentration(unknown compound) 5e-08 to 1e-06 M
  - O2 + Creosol => 4-Hydroxy-3-methoxy-benzaldehyde + H2O2
  - Creosol + O2 => 4-Hydroxy-3-methoxy-benzaldehyde + H2O2
  - Creosol + O2 => H2O2 + 4-Hydroxy-3-methoxy-benzaldehyde
  - Creosol + O2 => 4-Hydroxy-3-methoxy-benzaldehyde + H2O2; recombinant; pH 10, 25 °C; concentration(unknown compound) 5e-08 to 1e-06 M, kcat 0.005 s^-1, Km(Creosol) 2e-06 M
  - Creosol + O2 => 4-Hydroxy-3-methoxy-benzaldehyde + H2O2; cofactor FAD
  - O2 + Creosol => 4-Hydroxy-3-methoxy-benzaldehyde + H2O2; cofactor FAD